bisphenol S
Phalacrocorax auritus, Comparative Toxicogenomics Database, MeSH C543008

Bisphenol S results in increased expression of mRNA:
- CYP1A4, CYP3A7, FGF19, MT4, SLCO1A2, SULT1E1, TTR, UGT1A1 (PMID 26894911)

Bisphenol S results in decreased expression of mRNA:
- CYP7B1, LBFABP (PMID 26894911)
